AKT1S1 (Homo sapiens): relations recorded in PhosphoSitePlus

AKT1S1 has its phosphorylation controlled by AKT1 [PMID 11352916, 12524439, 12820960, 12869586, 14973226, 17130464 and 87 more]; DYRK3 [PMID 12524439, 17130464, 17277771, 17386266, 17517883, 18215133 and 79 more]; MTOR [PMID 17494752, 17517883, 18212344, 18372248, 18669648, 18707149 and 46 more]; PGK1 [PMID 12524439, 17130464, 17277771, 17386266, 17517883, 18215133 and 79 more]; PKM [PMID 18372248, 18452278, 18669648, 19413330, 19415658, 19651622 and 27 more].
AKT1S1 has its state changed by MTOR [PMID 12151408, 12524439, 17494752, 17517883, 18212344, 18372248 and 48 more].